Data on one enzyme class from the literature (BRENDA) (part 6 of 12)
Reaction: ATP + H2O + Na+[side 1] + K+[side 2] = ADP + phosphate + Na+[side 2] + K+[side 1]

IC50:
- 0.00009 mM for 8-methoxycoumestrol (isozyme alpha1beta1 Na,K-ATPase, pH 7.4, 30°C); Homo sapiens [Potter 2009]
- 0.000091 mM for (1S,3aR,3bR,12aR,14R)-10-fluoro-14-hydroxy-3a,3b,6,6,12a-pentamethyl-1-[(2R)-2,6,6-trimethyloxan-2-yl]-2,3,3a,3b,4,5a,6,7,12,12a,12b,13,14,14a-tetradecahydrocyclopenta[5,6]naphtho[2,1-b]carbazol-5(1H)-one (pH and temperature not specified in the publication); Sus scrofa [Wu 2018]
- 0.0001 mM for Ouabain; Homo sapiens [Feldmann 2007]
- 0.00026 mM for methyl 3-[(3S,3aS,4R,5aR,6R,7R,9aR,9bS)-4-hydroxy-7-(2-hydroxypropan-2-yl)-6,9a,9b-trimethyl-8-oxo-3-[(2R)-2,6,6-trimethyloxan-2-yl]dodecahydro-1H-cyclopenta[a]naphthalen-6-yl]propanoate (pH and temperature not specified in the publication); Sus scrofa [Wu 2018]
- 0.00027 mM for digoxin (pH and temperature not specified in the publication); Sus scrofa [Wu 2018]
- 0.000282 mM for methyldigoxin (isozyme alpha1beta1 Na,K-ATPase, pH 7.4, 30°C); Homo sapiens [Potter 2009]
- 0.000287 mM for digitoxin (isozyme alpha1beta1 Na,K-ATPase, pH 7.4, 30°C); Homo sapiens [Potter 2009]
- 0.0003 mM for (3beta,12beta,20R)-12-hydroxy-3-phenoxy-20,25-epoxydammaran-6-one (pH and temperature not specified in the publication); Sus scrofa [Wu 2018]
- 0.0003 mM for 4-[(1R,3aS,5aS,6aR,7aS,9S,11R,11aS,12aR,13aR,15R,15aS)-3a,11,11a,15-tetrahydroxy-9,13a-bis(hydroxymethyl)-15a-methylicosahydro-1H,7aH-cyclopenta[7,8]phenanthro[2,3-b]pyrano[3,2-e][1,4]dioxin-1-yl]furan-2(5H)-one (pH 7.8, 37°C); Homo sapiens [Piacente 2009]
- 0.00033 mM for (6alpha,12beta,20R)-6-(benzyloxy)-12-hydroxy-20,25-epoxydammaran-3-one (pH and temperature not specified in the publication); Sus scrofa [Wu 2018]
- 0.00036 mM for (1S,3aR,3bR,12aR,14R)-14-hydroxy-3a,3b,6,6,12a-pentamethyl-10-(trifluoromethoxy)-1-[(2R)-2,6,6-trimethyloxan-2-yl]-2,3,3a,3b,4,5a,6,7,12,12a,12b,13,14,14a-tetradecahydrocyclopenta[5,6]naphtho[2,1-b]carbazol-5(1H)-one (pH and temperature not specified in the publication); Sus scrofa [Wu 2018]
- 0.0004 mM for (1R,3aS,5aS,6aR,7aS,9R,11R,11aS,12aR,13aR,15aR)-3a,11,11a-trihydroxy-9,15a-dimethyl-1-(5-oxo-2,5-dihydrofuran-3-yl)icosahydro-7aH,13aH-cyclopenta[7,8]phenanthro[2,3-b]pyrano[3,2-e][1,4]dioxine-13a-carbaldehyde (pH 7.8, 37°C); Homo sapiens [Piacente 2009]
- 0.0004 mM for 4-[(1R,3aS,5aS,6aR,7aS,9S,11R,11aS,12aR,13aR,15aR)-3a,11,11a-trihydroxy-9,13a-bis(hydroxymethyl)-15a-methylicosahydro-1H,7aH-cyclopenta[7,8]phenanthro[2,3-b]pyrano[3,2-e][1,4]dioxin-1-yl]furan-2(5H)-one (pH 7.8, 37°C); Homo sapiens [Piacente 2009]
- 0.000409 mM for digoxin (isozyme alpha1beta1 Na,K-ATPase, pH 7.4, 30°C); Homo sapiens [Potter 2009]
- 0.00041 mM for (5aR,7R,8S,10aR,10bR)-7-hydroxy-1,1,5a,10a,10b-pentamethyl-8-[(2R)-2,6,6-trimethyloxan-2-yl]hexadecahydrocyclopenta[5,6]naphtho[2,1-c]azepine-3,12-dione (pH and temperature not specified in the publication); Sus scrofa [Wu 2018]
- 0.00041 mM for methyl 3-[(3S,3aS,4R,5aR,6S,9aR,9bS)-4-hydroxy-6,9a,9b-trimethyl-8-oxo-3-[(2R)-2,6,6-trimethyloxan-2-yl]dodecahydro-1H-cyclopenta[a]naphthalen-6-yl]propanoate (pH and temperature not specified in the publication); Sus scrofa [Wu 2018]
- 0.00045 mM for (3beta,12beta,20R)-12-hydroxy-3-[4-(trifluoromethoxy)phenoxy]-20,25-epoxydammaran-6-one (pH and temperature not specified in the publication); Sus scrofa [Wu 2018]
- 0.00045 mM for Ouabain; Sus scrofa [Chen 2009]
- 0.0005 mM for (1R,3aS,5aS,6aR,7aS,9R,11R,11aS,12aR,13aR,15aR)-13a-formyl-3a,11a-dihydroxy-9,15a-dimethyl-1-(5-oxo-2,5-dihydrofuran-3-yl)icosahydro-1H,7aH-cyclopenta[7,8]phenanthro[2,3-b]pyrano[3,2-e][1,4]dioxin-11-yl beta-D-glucopyranoside (pH 7.8, 37°C); Homo sapiens [Piacente 2009]
- 0.0005 mM for (1R,3aS,5aS,6aR,7aS,9S,11R,11aS,12aR,13aR,15aR)-3a,11,11a-trihydroxy-9-(hydroxymethyl)-15a-methyl-1-(5-oxo-2,5-dihydrofuran-3-yl)icosahydro-7aH,13aH-cyclopenta[7,8]phenanthro[2,3-b]pyrano[3,2-e][1,4]dioxine-13a-carbaldehyde (pH 7.8, 37°C); Homo sapiens [Piacente 2009]
- 0.00054 mM for 3-[(3S,3aS,4R,5aR,6S,9aR,9bS)-4-hydroxy-6,9a,9b-trimethyl-8-oxo-3-[(2R)-2,6,6-trimethyloxan-2-yl]dodecahydro-1H-cyclopenta[a]naphthalen-6-yl]propanoic acid (pH and temperature not specified in the publication); Sus scrofa [Wu 2018]
- 0.000575 mM for AuCl4- (at pH 7.4 and 37°C); Sus scrofa [Petrovic 2013]
- 0.000587 mM for beta-acetyldigoxin (isozyme alpha1beta1 Na,K-ATPase, pH 7.4, 30°C); Homo sapiens [Potter 2009]
- 0.0007 mM for (6alpha,20R)-6-hydroxy-20,25-epoxydammarane-3,12-dione (pH and temperature not specified in the publication); Sus scrofa [Wu 2018]
- 0.0007 mM for 1,8,9-trihydroxy-3-methoxy-6H-[1]benzofuro[3,2-c]chromen-6-one (37°C, pH 7.4); Rattus norvegicus [Pocas 2006]
- 0.0007 mM for 2,8,9-trihydroxy-3-methoxy-6H-[1]benzofuro[3,2-c]chromen-6-one (37°C, pH 7.4); Rattus norvegicus [Pocas 2006]
- 0.0007 mM for 4-[(1R,3aS,5aS,6aR,7aS,9R,11R,11aS,12aR,13aR,15R,15aS)-3a,11,11a,15-tetrahydroxy-13a-(hydroxymethyl)-9,15a-dimethylicosahydro-1H,7aH-cyclopenta[7,8]phenanthro[2,3-b]pyrano[3,2-e][1,4]dioxin-1-yl]furan-2(5H)-one (pH 7.8, 37°C); Homo sapiens [Piacente 2009]
- 0.00075 mM for (6alpha,12beta,20R)-6,12-bis[(prop-2-en-1-yl)oxy]-20,25-epoxydammaran-3-one (pH and temperature not specified in the publication); Sus scrofa [Wu 2018]
- 0.00076 mM for (20R)-20,25-epoxydammarane-3,6,12-trione (pH and temperature not specified in the publication); Sus scrofa [Wu 2018]
- 0.00077 mM for (1S,3aR,3bR,12aR,14R)-14-hydroxy-3a,3b,6,6,12a-pentamethyl-1-[(2R)-2,6,6-trimethyloxan-2-yl]-2,3,3a,3b,4,5a,6,7,12,12a,12b,13,14,14a-tetradecahydrocyclopenta[5,6]naphtho[2,1-b]carbazol-5(1H)-one (pH and temperature not specified in the publication); Sus scrofa [Wu 2018]
- 0.0008 mM for epicatechin-3-gallate (pH 7.0, 37°C); Sus scrofa [Ochiai 2009]
- 0.0008 mM for Mg2+ (IC50: 0.0008 mM); Rattus norvegicus [Segall 2001]
- 0.00081 mM for (12beta,20R)-12-hydroxy-20,25-epoxydammarane-3,6-dione (pH and temperature not specified in the publication); Sus scrofa [Wu 2018]
- 0.00087 mM for (6alpha,12beta,20R)-6,12-bis(benzyloxy)-20,25-epoxydammaran-3-one (pH and temperature not specified in the publication); Sus scrofa [Wu 2018]
- 0.00091 mM for (6alpha,12beta,20R)-12-hydroxy-6-[(prop-2-en-1-yl)oxy]-20,25-epoxydammaran-3-one (pH and temperature not specified in the publication); Sus scrofa [Wu 2018]
- 0.00096 mM for (3beta,12beta,20R)-12-hydroxy-3-[(5-oxo-4,5-dihydro-1,2,4-oxadiazol-3-yl)oxy]-20,25-epoxydammaran-6-one (pH and temperature not specified in the publication); Sus scrofa [Wu 2018]
- 0.001 mM for epigallocatechin-3-gallate (pH 7.0, 37°C); Sus scrofa [Ochiai 2009]
- 0.00105 mM for (3beta,12beta,20R)-3-(ethenyloxy)-12-hydroxy-20,25-epoxydammaran-6-one (pH and temperature not specified in the publication); Sus scrofa [Wu 2018]
- 0.00109 mM for methyl 3-[(3S,3aS,4R,5aR,6R,7S,9aR,9bS)-4-hydroxy-6,9a,9b-trimethyl-8-oxo-7-(prop-2-en-1-yl)-3-[(2R)-2,6,6-trimethyloxan-2-yl]dodecahydro-1H-cyclopenta[a]naphthalen-6-yl]propanoate (pH and temperature not specified in the publication); Sus scrofa [Wu 2018]
- 0.00109 mM for panaxatriol (pH and temperature not specified in the publication); Sus scrofa [Wu 2018]
- 0.00113 mM for (5aR,8S,10aR,10bR,12S)-12-hydroxy-1,1,5a,10a,10b-pentamethyl-8-[(2R)-2,6,6-trimethyloxan-2-yl]tetradecahydro-1H-cyclopenta[5,6]naphtho[2,1-c]oxepine-3,7-dione (pH and temperature not specified in the publication); Sus scrofa [Wu 2018]
- 0.00114 mM for (3beta,12beta,20R)-3-ethoxy-12-hydroxy-20,25-epoxydammaran-6-one (pH and temperature not specified in the publication); Sus scrofa [Wu 2018]
- 0.00114 mM for 3-oxo-panaxatriol (pH and temperature not specified in the publication); Sus scrofa [Wu 2018]
- 0.00118 mM for (5aR,8S,10aR,10bR,12S)-12-hydroxy-1,1,5a,10a,10b-pentamethyl-8-[(2R)-2,6,6-trimethyloxan-2-yl]tetradecahydro-1H-cyclopenta[5,6]naphtho[2,1-c]oxepine-3,7-dione (pH and temperature not specified in the publication); Sus scrofa [Wu 2018]
- 0.00118 mM for 6-oxo-panaxatriol (pH and temperature not specified in the publication); Sus scrofa [Wu 2018]
- 0.0012 mM for (1R,2R,3aS,5aS,6aR,7aS,9S,11R,11aS,12aR,13aR,15aR)-3a,11,11a-trihydroxy-9-(hydroxymethyl)-15a-methyl-1-(5-oxo-2,5-dihydrofuran-3-yl)-2-(2-oxopropanoyl)icosahydro-7aH,13aH-cyclopenta[7,8]phenanthro[2,3-b]pyrano[3,2-e][1,4]dioxine-13a-carbaldehyde (pH 7.8, 37°C); Homo sapiens [Piacente 2009]
- 0.0012 mM for Mg2+ (IC50: 0.0012 mM); Rattus norvegicus [Segall 2001]
- 0.0012 mM for odoroside A (pH 7.0, 37°C); Homo sapiens [Takada 2009]
- 0.00123 mM for (5aR,8S,10aR,10bR,12R)-12-hydroxy-1,1,5a,10a,10b-pentamethyl-8-[(2R)-2,6,6-trimethyloxan-2-yl]tetradecahydro-1H-cyclopenta[5,6]naphtho[2,1-c]oxepine-3,7-dione (pH and temperature not specified in the publication); Sus scrofa [Wu 2018]
- 0.00138 mM for O-[(3beta,12beta,20R)-12-hydroxy-6-oxo-20,25-epoxydammaran-3-yl] O-methyl 2-imidothiodicarbonate (pH and temperature not specified in the publication); Sus scrofa [Wu 2018]
- 0.0016 mM for Ouabain (enzym preparation from kidney); Cavia porcellus [Garcia 2009]
- 0.0016 mM for Ouabain (pH 7.0, 37°C); Homo sapiens [Takada 2009]
- 0.0017 mM for (1R,2R,3aS,5aS,6aR,7aS,9R,11R,11aS,12aR,13aR,15aR)-2,3a,11,11a-tetrahydroxy-9,15a-dimethyl-1-(5-oxo-2,5-dihydrofuran-3-yl)icosahydro-7aH,13aH-cyclopenta[7,8]phenanthro[2,3-b]pyrano[3,2-e][1,4]dioxine-13a-carbaldehyde (pH 7.8, 37°C); Homo sapiens [Piacente 2009]
- 0.003 mM for 2,3-dihydroxy-6H-[1,3]dioxolo[5,6][1]benzofuro[3,2-c]chromen-6-one (37°C, pH 7.4); Rattus norvegicus [Pocas 2006]
- 0.003 mM for 3,8,9-trihydroxy-2-methoxy-6H-[1]benzofuro[3,2-c]chromen-6-one (37°C, pH 7.4); Rattus norvegicus [Pocas 2006]
- 0.003 mM for bufalin; Homo sapiens [Feldmann 2007]
- 0.0055 mM for [Au(dimethylsulfoxide)2Cl2]+ (at pH 7.4 and 37°C); Sus scrofa [Petrovic 2013]
- 0.006 mM for 2,9-dihydroxy-3,8-dimethoxy-6H-[1]benzofuro[3,2-c]chromen-6-one (37°C, pH 7.4); Rattus norvegicus [Pocas 2006]
- 0.006 mM for m-trifluoromethyl-diphenyl diselenide (pH 7.4, 37°C); Rattus norvegicus [Bruening 2009]
- 0.006 mM for p-chloro-diphenyl diselenide (pH 7.4, 37°C); Rattus norvegicus [Bruening 2009]
- 0.012 mM for Mg2+ (IC50: 0.012 mM); Rattus norvegicus [Segall 2001]
- 0.0121 mM for [PdCl(dien)]+ (pH 7.4, 37°C); Sus scrofa [Krinulovic 2006]
- 0.0225 mM for [PdCl4]2- (pH 7.4, 37°C); Sus scrofa [Krinulovic 2006]
- 0.0236 mM for [PdCl(Me4dien)]+ (pH 7.4, 37°C); Sus scrofa [Krinulovic 2006]
- 0.031 mM for diphenyl diselenide (pH 7.4, 37°C); Rattus norvegicus [Bruening 2009]
- 0.0398 mM for [Au(2,2'-bipyridine)Cl2]+ (at pH 7.4 and 37°C); Sus scrofa [Petrovic 2013]
- 0.045 mM for p-methoxyl-diphenyl diselenide (pH 7.4, 37°C); Rattus norvegicus [Bruening 2009]
- 0.055 mM for 12,20-dihydroxydammar-24-en-3-yl D-glucopyranoside; Sus scrofa [Chen 2009]
- 0.115 mM for oleic acid (enzym preparation from kidney); Cavia porcellus [Garcia 2009]
- 0.171 mM for 4,7-diacetoxy-14-hydroxydolast-1(15),8-diene (enzym preparation from kidney); Cavia porcellus [Garcia 2009]
- 0.2 mM for epicatechin (pH 7.0, 37°C); Sus scrofa [Ochiai 2009]
- 0.4 mM for Ouabain (pH 7.4); Callinectes sapidus [Li 2006]

KM:
- 1.72 mmol/l with p-nitrophenyl phosphate as substrate, 0.165 mmol/l with ATP as substrate; Macrobrachium olfersii [Furriel 2001]
- changes in alphabetagamma stoichiometry of Na+K+-ATPase do not alter Km1 value for ATP, and slightly increase km², but Vmax decreases at both catalytic and regulatory sites; Sus scrofa [Cortes 2006]
- presence of phospholemman lowers the K0.5 value for Na+ ions by about 30%, but does not affect the turnover rate or Km value of ATP. Different functional effects depend on the degree of phosphorylation of phospholemman at residue S68; Sus scrofa [Lifshitz 2006]
- presence of phospholemman raises the K0.5 value for Na+ ions. Different functional effects depend on the degree of phosphorylation of phospholemman at residue S68; Rattus norvegicus [Lifshitz 2006]
- 0.00151 mM for ATP (Km1 value, plus gamma subunit, pH 7.4, 37°C); Sus scrofa [Cortes 2006]
- 0.00199 mM for ATP (Km1 value, pH 7.4, 37°C); Sus scrofa [Cortes 2006]
- 0.03 mM for ATP (at pH 7.4 and 25°C); Xiphopenaeus kroyeri [Leone 2015]
- 0.05 mM for ATP (at pH 7.5 and 25°C); Cardisoma guanhumi [Farias 2017]
- 0.05 mM for ATP (pH 7.4, 37°C, control); Rattus norvegicus [Billimoria 2006]
- 0.11 mM for ATP (pH 7.4, 37°C, neonatal hypothyroidism); Rattus norvegicus [Billimoria 2006]
- 0.242 mM for ATP (Km2 value, pH 7.4, 37°C); Sus scrofa [Cortes 2006]
- 0.364 mM for ATP (Km2 value, plus gamma subunit, pH 7.4, 37°C); Sus scrofa [Cortes 2006]
- 0.46 mM for K+/out (enzyme from main electric organ, at pH 7.2 and 25°C); Electrophorus electricus [Ching 2015]
- 0.55 mM for ATP (pH 7.4); Rattus norvegicus [Streck 2002]
- 0.7 mM for K+ (oxidative fiber, sarcolemmal membrane); Rattus norvegicus [Juel 2009]
- 1.2 mM for K+/out (enzyme from Sach's electric organ, at pH 7.2 and 25°C); Electrophorus electricus [Ching 2015]
- 1.3 mM for K+ (red gastrocnemius, total membranes, after exercise (running)); Rattus norvegicus [Juel 2009]
- 1.4 mM for K+ (white vastus lateralis, total membranes); Rattus norvegicus [Juel 2009]
- 1.47 mM for K+/out (enzyme from Hunter's electric organ, at pH 7.2 and 25°C); Electrophorus electricus [Ching 2015]
- 1.5 mM for ATP (low-affinity ATP hydrolyzing site, 25°C, pH 7.5); Clibanarius vittatus [Goncalves 2006]
- 1.5 mM for K+ (oxidative fiber, sarcolemmal membrane, after exercise (running)); Rattus norvegicus [Juel 2009]
- 1.6 mM for K+ (red gastrocnemius, total membranes); Rattus norvegicus [Juel 2009]
- 1.65 mM for K+ (apparent dissociation constant); Callinectes danae [Silva 2008]
- 1.9 mM for K+ (white vastus lateralis, total membranes, after exercise (running)); Rattus norvegicus [Juel 2009]
- 1.92 mM for K+ (apparent dissociation constant in the presence of 2 mM spermidine); Callinectes danae [Silva 2008]
- 11.6 mM for Na+ (glycolytic fiber, sarcolemmal membrane, after exercise (running)); Rattus norvegicus [Juel 2009]
- 12.7 mM for Na+ (extensor digitorum longus, total membranes); Rattus norvegicus [Juel 2009]
- 13 mM for Na+/in (alpha2beta2 heterodimer, 37°C, pH 7.4); Rattus norvegicus [Kristensen 2010]
- 14 mM for Na+ (glycolytic fiber, sarcolemmal membrane); Rattus norvegicus [Juel 2009]
- 15.8 mM for Na+ (oxidative fiber, sarcolemmal membrane, after exercise (running)); Rattus norvegicus [Juel 2009]
- 16.2 mM for Na+ (white vastus lateralis, total membranes); Rattus norvegicus [Juel 2009]
- 18.14 mM for Na+/in (enzyme from Hunter's electric organ, at pH 7.2 and 25°C); Electrophorus electricus [Ching 2015]
- 21.3 mM for Na+/in (anterior gill, sub-adult crab acclimated to dilute seawater of 150 mOsm, pH 7.4); Callinectes sapidus [Li 2006]
- 24.2 mM for Na+/in (enzyme from Sach's electric organ, at pH 7.2 and 25°C); Electrophorus electricus [Ching 2015]
- 3.1 mM for K+ (glycolytic fiber, sarcolemmal membrane); Rattus norvegicus [Juel 2009]
- 3.47 mM for Na+ (apparent dissociation constant); Callinectes danae [Silva 2008]
- 4 mM for Na+/in (alpha1beta1 heterodimer, 37°C, pH 7.4); Rattus norvegicus [Kristensen 2010]
- 4.6 mM for K+ (glycolytic fiber, sarcolemmal membrane, after exercise (running)); Rattus norvegicus [Juel 2009]
- 5.1 mM for Na+ (red gastrocnemius, total membranes); Rattus norvegicus [Juel 2009]
- 5.35 mM for Na+ (apparent dissociation constant in the presence of 2 mM spermidine); Callinectes danae [Silva 2008]
- 5.4 mM for Na+ (soleus, total membranes); Rattus norvegicus [Juel 2009]
- 5.5 mM for Na+/in (alpha2beta1 heterodimer, 37°C, pH 7.4); Rattus norvegicus [Kristensen 2010]
- 6.1 mM for Na+ (oxidative fiber, sarcolemmal membrane); Rattus norvegicus [Juel 2009]
- 6.3 mM for Na+ (white vastus lateralis, total membranes, after exercise (running)); Rattus norvegicus [Juel 2009]
- 7.3 mM for Na+ (soleus, total membranes, after exercise (running)); Rattus norvegicus [Juel 2009]
- 7.47 mM for Na+/in (enzyme from main electric organ, at pH 7.2 and 25°C); Electrophorus electricus [Ching 2015]
- 7.5 mM for Na+ (red gastrocnemius, total membranes, after exercise (running)); Rattus norvegicus [Juel 2009]
- 7.5 mM for Na+/in (alpha1beta2 heterodimer, 37°C, pH 7.4); Rattus norvegicus [Kristensen 2010]
- 8.3 mM for Na+ (extensor digitorum longus, total membranes, after exercise (running)); Rattus norvegicus [Juel 2009]
- 8.6 mM for Na+/in (posterior gill, juvenile crab acclimated to dilute seawater of 150 mOsm, pH 7.4); Callinectes sapidus [Li 2006]

kcat:
- 2-8 s-1 for K+ (predicted, in the presence of 5.6 mM external K+); Oryctolagus cuniculus [William 2005]
- 20.1 s-1 for Na+/in (maximum turnover rate per pump, pH not specified in the publication, 22°C); Octopus bimaculatus [Galarza-Munoz 2011]
- 25.5 s-1 for Na+/in (maximum turnover rate per pump, pH not specified in the publication, 22°C); Pareledone sp. [Galarza-Munoz 2011]
- 3-6 s-1 for K+ (predicted, in the presence of 15 mM external K+); Oryctolagus cuniculus [William 2005]

Specific activity:
- decrease in specific activity by 78.5% in neonatal hypothyroidism; Rattus norvegicus [Billimoria 2006]
- 0.002 µmol/min/mg; Rattus norvegicus [Streck 2002]
- 0.085 µmol/min/mg (high salt diet); Rattus norvegicus [Periyasamy 2005]
- 0.133 µmol/min/mg (enzyme activity in HK-2 cells in presence of fenoldopam, pH not specified in the publication, temperature not specified in the publication); Homo sapiens [Zhang 2010]
- 0.165 µmol/min/mg (high normal diet); Rattus norvegicus [Periyasamy 2005]
- 0.183 µmol/min/mg (enzyme activity in HK-2 cells, pH not specified in the publication, temperature not specified in the publication); Homo sapiens [Zhang 2010]
- 0.1835 µmol/min/mg (at pH 7.5 and 25°C); Clibanarius vittatus [Antunes 2017]
- 0.25 µmol/min/mg (enzyme activity in ouabain-pretreated HK-2 cells in presence of fenoldopam, pH not specified in the publication, temperature not specified in the publication); Homo sapiens [Zhang 2010]
- 0.267 µmol/min/mg (enzyme activity in ouabain-pretreated HK-2 cells, pH not specified in the publication, temperature not specified in the publication); Homo sapiens [Zhang 2010]
- 11.96 µmol/min/mg; Bos taurus [Ghosh 2009]
- 1105 µmol/min/mg (wild-type); Ovis aries [Su 2004]
- 120 µmol/min/mg (mutant K691A); Ovis aries [Su 2004]
- 175 µmol/min/mg (mutant D714A); Ovis aries [Su 2004]
- 19.84 µmol/min/mg (in reconstituted vesicles); Bos taurus [Ghosh 2009]
- 195 µmol/min/mg (mutant K691R); Ovis aries [Su 2004]
- 259.1 µmol/min/mg (with p-nitrophenolphosphate as substrate); Macrobrachium olfersii [Furriel 2001]
- 30 µmol/min/mg (at pH 7.0 and 37°C); Sus scrofa [Laursen 2015]
- 32 µmol/min/mg (tetraprotomer, pH 7.3, 37°C); Sus scrofa, Canis lupus [Mimura 2008]
- 42 µmol/min/mg (with p-nitrophenyl phosphate as substrate); Oryctolagus cuniculus [de Lima Santos 2003]
- 575 µmol/min/mg (mutant D714E); Ovis aries [Su 2004]
- 65 µmol/min/mg (diprotomer and protomer, 37°C, pH 7.3); Sus scrofa, Canis lupus [Mimura 2008]
- 686.1 µmol/min/mg (with ATP as substrate); Macrobrachium olfersii [Furriel 2001]
- 700 µmol/min/mg (with ATP as substrate); Oryctolagus cuniculus [de Lima Santos 2003]

Function:
- ETB receptor inhibits Na+-K+ ATPase activity by facilitating extracellular Ca2+ entry and Ca2+ release from endoplasmic reticulum. The inhibitory effect is abolished by chelator of intracellular-free calcium BAPTA-AM, Ca2+ channel blocker nicardipine, inositol 1,4,5-trisphosphate receptor blocker 2-aminoethyl diphenyl borate, and PI3 kinase inhibitor wortmannin, overview; Homo sapiens, Rattus norvegicus [Liu 2009]
- Na+, K+-ATPase inhibition by cardiotonic steroids increases COX-2 expression in A-549 cells, overview; Homo sapiens [Feng 2011]
- Na+,K+-ATPase alpha1 subunit is one of the targets for reactive oxygen species and is directly involved in oxidative stress. alpha1 Subunit level decrease after fluid percussion injury inducing traumatic brain injury in rats, overview. Physical training is effective against Na+,K+-ATPase enzyme activity inhibition, while fluid percussion injury induces a decrease in Na+,K+-ATPase activity in the ipsilateral cerebral cortex of sedentary animals; Rattus norvegicus [Lima 2009]
- Na+,K+-ATPase inhibitor ouabain triggers an apoptotic cascade that involves NCX and CaMKII as a downstream effector. Ouabain simultaneously activates an antiapoptotic cascade involving PI3K/AKT which is however, insufficient to completely repress apoptosis. KN93 prevents ouabain-induced apoptosis without affecting inotropy; Mus musculus, Rattus norvegicus, Felis catus [Sapia 2010]
- crucial role for Na+/K+-ATPase activity in determining neuronal vulnerability to domoic acid-mediated excitotoxicity. The enzyme inhibitor palytoxin enhances vulnerability of cultured cerebellar neurons to domoic acid via sodium-dependent mechanisms, overview; Rattus norvegicus [Perez-Gomez 2010]
- ethanol-induced Na+,K+-ATPase inhibition leads to cerebellar dysfunction causing motor coordination impairments and cognitive deficits, and may also contribute to neuronal function alterations in other brain regions, overview. Ethanol increases firing frequency and regularity of spontaneous firing in presence of neurotransmitter receptor antagonists, ethanol increases spontaneous firing frequency and depolarizes the membrane potential, overview; Rattus norvegicus [Botta 2010]
- inhibition of proliferation of Panc-1 cells by oleandrin is significantly reduced when the relative expression of subunit alpha3 is decreased or when the expression of the alpha1 isoform is increased; Homo sapiens [Yang 2009]
- odoroside A and ouabain potently reduce NF-kappaB-inducible de novo protein synthesis, largely due to its ability to block Na+-dependent transport of amino acids across the plasma membrane, but not to interfering with the translation machinery; Homo sapiens [Takada 2009]
- malfunction (depletion of subunit ATP1a1 reduces the level of active Rab27a in melanocytes and ist targeting to melanosomes); Mus musculus [Booth 2014]
- malfunction (knockdown causes a significant depolarization of the resting membrane potential in slow-twitch fibers of skeletal muscles. Abrupt mechanosensory responses are observed in alpha2Na+/K+-ATPase-deficient embryos, possibly linked to a postsynaptic defect. The enzyme deficiency reduces the heart rate and causes a loss of left-right asymmetry in the heart tube); Danio rerio [Doganli 2012]
- malfunction (knocking down of catalytic subunit ATPalpha, but not alpha-like, in the entire Johnston's organ results in complete deafness. Knocking down beta subunit nrv2 in scolopale cells reduces ATPalpha expression in scolopale cells and causes almost complete deafness); Drosophila melanogaster [Roy 2013]
- metabolism (in vivo administration of isovaleric acid inhibits the citric acid cycle probably through the enzyme citrate synthase, as well as Na+,K+-ATPase, a crucial enzyme responsible for maintaining the basal potential membrane necessary for a normal neurotransmission, inhibition of these activities may be involved in the pathophysiology of the neurological dysfunction of isovaleric academic patients. Isovaleric acidemia is an autosomal recessive inherited metabolic disorder of leucine metabolism caused by a deficiency of isovaleryl-CoA dehydrogenase); Rattus norvegicus [Ribeiro 2009]
- metabolism (the enzyme is tightly coupled to glycolysis with undetectable flux of ATP between mitochondria and the enzyme); Rattus norvegicus [Sepp 2014]
- physiological function (Klotho is a transmembrane protein with particularly strong expression in kidney, parathyroid glands and choroid plexus. Expression of Klotho in Xenopus oocytes increases the Na+/K+ ATPase pump current. Treatment of Xenopus oocytes with Klotho protein similarly increases the pump current); Xenopus laevis [Sopjani 2011]
- physiological function (Klotho is a transmembrane protein with particularly strong expression in kidney, parathyroid glands and choroid plexus. Klotho-hypomorphic mice suffer from renal salt wasting and hypovolemia despite hyperaldosteronism. Na+/K+ ATPase protein abundance in isolated collecting ducts is lower in Klothohm mice than in their wild type littermates); Mus musculus [Sopjani 2011]
- physiological function (Na+, K+-ATPase plays a role in regulating electrolyte concentration in the lens, contributing to lens transparency, and is involved in cataract formation caused by prolonged use of glucocorticoids, that suppress the Na+,K+-ATPase in the lens, overview); Rattus norvegicus [Xie 2010]
- physiological function (Na+, K+-ATPase plays an important role in pulmonary inflammation); Homo sapiens [Feng 2011]
- physiological function (Na+,K+-ATPase functionally interacts with the plasma membrane Na+,Ca2+ exchanger to prevent Ca2+ overload and neuronal apoptosis in excitotoxic stress); Rattus norvegicus [Sibarov 2012]

Enzyme: EC 7.2.2.13: Na+/K+-exchanging ATPase.

References:
[Su 2004] Su, P.; Scheiner-Bobis, G. Lys691 and Asp714 of the Na+/K+-ATPase a subunit are essential for phosphorylation, dephosphorylation, and enzyme turnover (2004), Biochemistry, 43, 4731-4740.
[Furriel 2001] Furriel, R.P.; McNamara, J.C.; Leone, F.A. Nitrophenylphosphate as a tool to characterize gill Na(+), K(+)-ATPase activity in hyperregulating Crustacea (2001), Comp. Biochem. Physiol. A, 130, 665-676.
[de Lima Santos 2003] de Lima Santos, H.; Ciancaglini, P. Kinetic characterization of Na,K-ATPase from rabbit outer renal medulla: properties of the (alpha beta)(2) dimer (2003), Comp. Biochem. Physiol. B, 135, 539-549.
[Streck 2002] Streck, E.L.; Zugno, A.I.; Tagliari, B.; Sarkis, J.J.; Wajner, M.; Wannmacher, C.M.; Wyse, A.T. On the mechanism of the inhibition of Na(+), K(+)-ATPase activity caused by homocysteine (2002), Int. J. Dev. Neurosci., 20, 77-81.
[Segall 2001] Segall, L.; Daly, S.E.; Blostein, R. Mechanistic basis for kinetic differences between the rat alpha 1, alpha 2, and alpha 3 isoforms of the Na,K-ATPase (2001), J. Biol. Chem., 276, 31535-31541.
[William 2005] William, M.; Vien, J.; Hamilton, E.; Garcia, A.; Bundgaard, H.; Clarke Ronald, J.; Rasmussen Helge, H. The nitric oxide donor sodium nitroprusside stimulates the Na+-K+ pump in isolated rabbit cardiac myocytes (2005), J. Physiol., 565, 815-825.
[Periyasamy 2005] Periyasamy, S.M.; Liu, J.; Tanta, F.; Kabak, B.; Wakefield, B.; Malhotra, D.; Kennedy, D.J.; Nadoor, A.; Fedorova, O.V.; Gunning, W.; Xie, Z.; Bagrov, A.Y.; Shapiro, J.I. Salt loading induces redistribution of the plasmalemmal Na/K-ATPase in proximal tubule cells (2005), Kidney Int., 67, 1868-1877.
[Feldmann 2007] Feldmann, T.; Glukmann, V.; Medvenev, E.; Shpolansky, U.; Galili, D.; Lichtstein, D.; Rosen, H. Role of endosomal Na+-K+-ATPase and cardiac steroids in the regulation of endocytosis (2007), Am. J. Physiol. Cell Physiol., 293, C885-C896.
[Mimura 2008] Mimura, K.; Tahara, Y.; Shinji, N.; Tokuda, E.; Takenaka, H.; Hayashi, Y. Isolation of stable (alphabeta)4-tetraprotomer from Na+/K+-ATPase solubilized in the presence of short-chain fatty acids (2008), Biochemistry, 47, 6039-6051.
[Pocas 2006] Pocas, E.S.; Lopes, D.V.; da Silva, A.J.; Pimenta, P.H.; Leitao, F.B.; Netto, C.D.; Buarque, C.D.; Brito, F.V.; Costa, P.R.; Noel, F. Structure-activity relationship of wedelolactone analogues: structural requirements for inhibition of Na+, K+ -ATPase and binding to the central benzodiazepine receptor (2006), Bioorg. Med. Chem., 14, 7962-7966.
[Billimoria 2006] Billimoria, F.R.; Dave, B.N.; Katyare, S.S. Neonatal hypothyroidism alters the kinetic properties of Na+, K+-ATPase in synaptic plasma membranes from rat brain (2006), Brain Res. Bull., 70, 55-61.
[Goncalves 2006] Goncalves, R.R.; Masui, D.C.; McNamara, J.C.; Mantelatto, F.L.; Garcon, D.P.; Furriel, R.P.; Leone, F.A. A kinetic study of the gill (Na+, K+)-ATPase, and its role in ammonia excretion in the intertidal hermit crab, Clibanarius vittatus (2006), Comp. Biochem. Physiol. A, 145A, 346-356.
[Cortes 2006] Cortes, V.F.; Veiga-Lopes, F.E.; Barrabin, H.; Alves-Ferreira, M.; Fontes, C.F. The gamma subunit of Na+, K+-ATPase: role on ATPase activity and regulatory phosphorylation by PKA (2006), Int. J. Biochem. Cell Biol., 38, 1901-1913.
[Lifshitz 2006] Lifshitz, Y.; Lindzen, M.; Garty, H.; Karlish, S.J. Functional interactions of phospholemman (PLM) (FXYD1) with Na+,K+-ATPase. Purification of alpha1/beta1/PLM complexes expressed in Pichia pastoris (2006), J. Biol. Chem., 281, 15790-15799.
[Krinulovic 2006] Krinulovic, K.S.; Vasic, V.M. Interaction of some Pd(II) complexes with Na+ /K+-ATPase: inhibition, kinetics, prevention and recovery (2006), J. Enzyme Inhib. Med. Chem., 21, 459-465.
[Li 2006] Li, T.; Roer, R.; Vana, M.; Pate, S.; Check, J. Gill area, permeability and Na+,K+ -ATPase activity as a function of size and salinity in the blue crab, Callinectes sapidus (2006), J. Exp. Zool. A, 305, 233-245.
[Chen 2009] Chen, R.J.; Chung, T.Y.; Li, F.Y.; Lin, N.H.; Tzen, J.T. Effect of sugar positions in ginsenosides and their inhibitory potency on Na+/K+-ATPase activity (2009), Acta Pharmacol. Sin., 30, 61-69.
[Juel 2009] Juel, C. Na+-K+-ATPase in rat skeletal muscle: muscle fiber-specific differences in exercise-induced changes in ion affinity and maximal activity (2009), Am. J. Physiol. Regul. Integr. Comp. Physiol., 296, R125-R132.
[Silva 2008] Silva, E.C.; Masui, D.C.; Furriel, R.P.; Mantelatto, F.L.; McNamara, J.C.; Barrabin, H.; Leone, F.A.; Scofano, H.M.; Fontes, C.F. Regulation by the exogenous polyamine spermidine of Na,K-ATPase activity from the gills of the euryhaline swimming crab Callinectes danae (Brachyura, Portunidae) (2008), Comp. Biochem. Physiol. B, 149, 622-629.
[Ghosh 2009] Ghosh, B.; Chakraborti, T.; Kar, P.; Dey, K.; Chakraborti, S. Solubilization, purification, and reconstitution of alpha 2 beta 1 isozyme of Na+/K+ -ATPase from caveolae of pulmonary smooth muscle plasma membrane: comparative studies with DHPC, C12E8, and Triton X-100 (2009), Mol. Cell. Biochem., 323, 169-184.
[Garcia 2009] Garcia, D.G.; Bianco, E.M.; Santos, M.D.; Pereira, R.C.; Faria, M.V.; Teixeira, V.L.; Burth, P. Inhibition of mammal Na(+)K(+)-ATPase by diterpenes extracted from the Brazilian brown alga Dictyota cervicornis (2009), Phytother. Res., 23, 943-947.
[Ochiai 2009] Ochiai, H.; Takeda, K.; Soeda, S.; Tahara, Y.; Takenaka, H.; Abe, K.; Hayashi, Y.; Noguchi, S.; Inoue, M.; Schwarz, S.; Schwarz, W.; Kawamura, M. Epigallocatechin-3-gallate is an inhibitor of Na+, K+-ATPase by favoring the E1 conformation (2009), Biochem. Pharmacol., 78, 1069-1074.
[Takada 2009] Takada, Y.; Matsuo, K.; Ogura, H.; Bai, L.; Toki, A.; Wang, L.; Ando, M.; Kataoka, T. Odoroside A and ouabain inhibit Na+/K+-ATPase and prevent NF-kappaB-inducible protein expression by blocking Na+-dependent amino acid transport (2009), Biochem. Pharmacol., 78, 1157-1166.
[Ribeiro 2009] Ribeiro, C.A.; Leipnitz, G.; Amaral, A.U.; de Bortoli, G.; Seminotti, B.; Wajner, M. Creatine administration prevents Na+,K+-ATPase inhibition induced by intracerebroventricular administration of isovaleric acid in cerebral cortex of young rats (2009), Brain Res., 1262, 81-88.
[Lima 2009] Lima, F.D.; Oliveira, M.S.; Furian, A.F.; Souza, M.A.; Rambo, L.M.; Ribeiro, L.R.; Silva, L.F.; Retamoso, L.T.; Hoffmann, M.S.; Magni, D.V.; Pereira, L.; Fighera, M.R.; Mello, C.F.; Royes, L.F. Adaptation to oxidative challenge induced by chronic physical exercise prevents Na+,K+-ATPase activity inhibition after traumatic brain injury (2009), Brain Res., 1279, 147-155.
[Feng 2011] Feng, S.; Chen, W.; Cao, D.; Bian, J.; Gong, F.Y.; Cheng, W.; Cheng, S.; Xu, Q.; Hua, Z.C.; Yin, W. Involvement of Na+, K+-ATPase and its inhibitors in HuR-mediated cytokine mRNA stabilization in lung epithelial cells (2011), Cell. Mol. Life Sci., 68, 109-124.
[Zhang 2010] Zhang, Y.R.; Yuan, Z.Y. Dopamine-mediated inhibition of renal Na+/K+-ATPase in HK-2 cells is reduced by ouabain (2010), Clin. Exp. Pharmacol. Physiol., 37, 613-618.
[Xie 2010] Xie, G.L.; Yan, H.; Lu, Z.F. Inhibition of glucocorticoid-induced changes of Na+, K+-ATPase in rat lens by a glucocorticoid receptor antagonist RU486 (2010), Exp. Eye Res., 91, 544-549.
[Liu 2009] Liu, Y.; Yang, J.; Ren, H.; He, D.; Pascua, A.; Armando, M.I.; Yang, C.; Zhou, L.; Felder, R.A.; Jose, P.A.; Zeng, C. Inhibitory effect of ETB receptor on Na+-K+ ATPase activity by extracellular Ca(2+) entry and Ca(2+) release from the endoplasmic reticulum in renal proximal tubule cells (2009), Hypertens. Res., 32, 846-852.
[Potter 2009] Potter, T.; Hauck, C.; Pocas, E.S.; Diedrichs, H.; Adam, C.; Reuter, H.; Wittwer, T.; Wahlers, T.; da Silva, A.J.; Costa, P.R.; Noel, F.; Mueller-Ehmsen, J. Inhibition of the alpha1beta1 isoform of the Na, K-ATPase by 8-methoxycoumestrol without positive inotropic effect in human myocardium - novel aspects of cardiac glycoside pharmacology (2009), J. Cardiovasc. Pharmacol., 54, 10-15.
[Sapia 2010] Sapia, L.; Palomeque, J.; Mattiazzi, A.; Petroff, M.V. Na+/K+-ATPase inhibition by ouabain induces CaMKII-dependent apoptosis in adult rat cardiac myocytes (2010), J. Mol. Cell. Cardiol., 49, 459-468.
[Piacente 2009] Piacente, S.; Masullo, M.; De Neve, N.; Dewelle, J.; Hamed, A.; Kiss, R.; Mijatovic, T. Cardenolides from Pergularia tomentosa display cytotoxic activity resulting from their potent inhibition of Na+/K+-ATPase (2009), J. Nat. Prod., 72, 1087-1091.
[Perez-Gomez 2010] Perez-Gomez, A.; Novelli, A.; Fernandez-Sanchez, M.T. Na+/K+-ATPase inhibitor palytoxin enhances vulnerability of cultured cerebellar neurons to domoic acid via sodium-dependent mechanisms (2010), J. Neurochem., 114, 28-38.
[Yang 2009] Yang, P.; Menter, D.G.; Cartwright, C.; Chan, D.; Dixon, S.; Suraokar, M.; Mendoza, G.; Llansa, N.; Newman, R.A. Oleandrin-mediated inhibition of human tumor cell proliferation: importance of Na,K-ATPase alpha subunits as drug targets (2009), Mol. Cancer Ther., 8, 2319-2328.
[Bruening 2009] Bruening, C.A.; Prigol, M.; Barancelli, D.A.; Nogueira, C.W.; Zeni, G. Disubstituted diaryl diselenides inhibit delta-ALA-D and Na+, K+-ATPase activities in rat brain homogenates in vitro (2009), Mol. Cell. Biochem., 332, 17-24.
[Botta 2010] Botta, P.; de Souza, F.M.; Sangrey, T.; De Schutter, E.; Valenzuela, C.F. Alcohol excites cerebellar Golgi cells by inhibiting the Na+/K+ ATPase (2010), Neuropsychopharmacology, 35, 1984-1996.
[Sopjani 2011] Sopjani, M.; Alesutan, I.; Dermaku-Sopjani, M.; Gu, S.; Zelenak, C.; Munoz, C.; Velic, A.; Foeller, M.; Rosenblatt, K.P.; Kuro-o, M.; Lang, F. Regulation of the Na+/K+ ATPase by Klotho (2011), FEBS Lett., 585, 1759-1764.
[Galarza-Munoz 2011] Galarza-Munoz, G.; Soto-Morales, S.I.; Holmgren, M.; Rosenthal, J.J. Physiological adaptation of an Antarctic Na+/K+-ATPase to the cold (2011), J. Exp. Biol., 214, 2164-2174.
[Kristensen 2010] Kristensen, M.; Juel, C. Na+,K+-ATPase Na+ affinity in rat skeletal muscle fiber types (2010), J. Membr. Biol., 234, 35-45.
[Doganli 2012] Doganli, C.; Kjaer-Sorensen, K.; Knoeckel, C.; Beck, H.C.; Nyengaard, J.R.; Honore, B.; Nissen, P.; Ribera, A.; Oxvig, C.; Lykke-Hartmann, K. The alpha2Na+/K+-ATPase is critical for skeletal and heart muscle function in zebrafish (2012), J. Cell Sci., 125, 6166-6175.
[Petrovic 2013] Petrovic, V.; Colovic, M.; Krstic, D.; Vujacic, A.; Petrovic, S.; Joksic, G.; Bugarcic, A.; Vasic, V. In vitro effects of some gold complexes on Na+/K+ ATPase activity and cell proliferation (2013), J. Inorg. Biochem., 124, 35-41.
[Leone 2015] Leone, F.A.; Lucena, M.N.; Rezende, L.A.; Garcon, D.P.; Pinto, M.R.; Mantelatto, F.L.; McNamara, J.C. A kinetic characterization of (Na+, K+)-ATPase activity in the gills of the pelagic seabob shrimp Xiphopenaeus kroyeri (Decapoda, Penaeidae) (2015), J. Membr. Biol., 248, 257-272.
[Sibarov 2012] Sibarov, D.A.; Bolshakov, A.E.; Abushik, P.A.; Krivoi, I.I.; Antonov, S.M. Na+,K+-ATPase functionally interacts with the plasma membrane Na+,Ca2+ exchanger to prevent Ca2+ overload and neuronal apoptosis in excitotoxic stress (2012), J. Pharmacol. Exp. Ther., 343, 596-607.
[Ching 2015] Ching, B.; Woo, J.M.; Hiong, K.C.; Boo, M.V.; Choo, C.Y.; Wong, W.P.; Chew, S.F.; Ip, Y.K. Na+/K+-ATPase alpha-subunit (Nkaalpha) isoforms and their mRNA expression levels, overall Nkaalpha protein abundance, and kinetic properties of Nka in the skeletal muscle and three electric organs of the electric eel, Electrophorus electricus (2015), PLoS ONE, 10, e0118352.
[Booth 2014] Booth, A.E.; Tarafder, A.K.; Hume, A.N.; Recchi, C.; Seabra, M.C. A role for Na+,K+-ATPase alpha1 in regulating Rab27a localisation on melanosomes (2014), PLoS ONE, 9, e102851.
[Sepp 2014] Sepp, M.; Sokolova, N.; Jugai, S.; Mandel, M.; Peterson, P.; Vendelin, M. Tight coupling of Na+/K+-ATPase with glycolysis demonstrated in permeabilized rat cardiomyocytes (2014), PLoS ONE, 9, e99413.
[Roy 2013] Roy, M.; Sivan-Loukianova, E.; Eberl, D.F. Cell-type-specific roles of Na+/K+ ATPase subunits in Drosophila auditory mechanosensation (2013), Proc. Natl. Acad. Sci. USA, 110, 181-186.
[Laursen 2015] Laursen, M.; Gregersen, J.L.; Yatime, L.; Nissen, P.; Fedosova, N.U. Structures and characterization of digoxin- and bufalin-bound Na+,K+-ATPase compared with the ouabain-bound complex (2015), Proc. Natl. Acad. Sci. USA, 112, 1755-1760.
[Wu 2018] Wu, Q.; Chen, P.; Tu, G.; Li, M.; Pan, B.; Guo, Y.; Zhai, J.; Fu, H. Synthesis and evaluation of panaxatriol derivatives as Na+, K+-ATPase inhibitors (2018), Bioorg. Med. Chem. Lett., 28, 2885-2889 .
[Antunes 2017] Antunes, C.D.; Lucena, M.N.; Garcon, D.P.; Leone, F.A.; McNamara, J.C. Low salinity-induced alterations in epithelial ultrastructure, Na+/K+-ATPase immunolocalization and enzyme kinetic characteristics in the gills of the thinstripe hermit crab, Clibanarius vittatus (Anomura, Diogenidae) (2017), J. Exp. Zool. A, 327, 380-397 .
[Farias 2017] Farias, D.L.; Lucena, M.N.; Garcon, D.P.; Mantelatto, F.L.; McNamara, J.C.; Leone, F.A. A kinetic characterization of the gill (Na+, K+)-ATPase from the semi-terrestrial mangrove crab Cardisoma guanhumi Latreille, 1825 (Decapoda, Brachyura) (2017), J. Membr. Biol., 250, 517-534 .